intracellular hyaluronan-binding protein 4
KEGG ortholog K19019
Symbol: HABP4

## Functional classification
KEGG Orthology (KO) > Brite Hierarchies > Protein families: signaling and cellular processes > Glycosaminoglycan binding proteins
Glycosaminoglycan binding proteins > Hyaluronan > Intracellular proteins

## Genes in model organisms
Homo sapiens (human): HABP4
Mus musculus (house mouse): Habp4
Rattus norvegicus (rat): Habp4

## References
Huang L et al. Molecular characterization of a novel intracellular hyaluronan-binding protein. J Biol Chem 275:29829-39 (2000) doi:10.1074/jbc.M002737200
